Drug: Morphine tartrate
KEGG drug D08234

Properties:
- Formula: (C17H19NO3)2. C4H6O6
- Exact mass: 720.2894
- Mol weight: 720.76

Efficacy:
- Analgesic (narcotic), Opioid receptor agonist

Targets:
- OPRM1

Pathways of the targets:
- Neuroactive ligand-receptor interaction (hsa04080)

Metabolism:
- Enzyme: UGT

Class:
- Neuropsychiatric agent
- DG01564  Opioid receptor agonist
- DG01563  mu-Opioid receptor agonist
- Analgesic
- DG01984  Opioid analgesics
- Metabolizing enzyme substrate
- DG02924  UGT substrate

Classification:
- Anatomical Therapeutic Chemical (ATC) classification > N NERVOUS SYSTEM > N02 ANALGESICS > N02A OPIOIDS > N02AA Natural opium alkaloids > N02AA01 Morphine
- Drug groups > Neuropsychiatric agent > DG01564  Opioid receptor agonist > DG01563  mu-Opioid receptor agonist > DG00810  Morphine
- Drug groups > Analgesic > DG01984  Opioid analgesics > DG00810  Morphine
- Drug groups > Metabolizing enzyme substrate > DG02924  UGT substrate > DG00810  Morphine
- Target-based classification of drugs > G Protein-coupled receptors > Rhodopsin family > Opioid > OPRM1
- Drug metabolizing enzymes and transporters [br08309.html] > Drug metabolizing enzymes

Comment:
- Opium alkaloid
- ATC code: N02AA01
- Chemical structure group: DG00810
- Product (DG00810): D00842<JP/US> D02271<JP>

Cross-references:
- CAS: 302-31-8
- PubChem: 96024922
- LigandBox: D08234
